Organism: Homo sapiens

Regulation collected from pathway and interaction resources:
1. DZIP3 (E3 ubiquitin-protein ligase DZIP3) activates [this gene product] [SIGNOR; PMID 18206970]
2. SLBP (Histone RNA hairpin-binding protein) activates [this gene product] [SIGNOR; PMID 19155325]
3. Monoubiquitination at Lys119 by DZIP3 [SIGNOR; PMID 18206970]

Intercellular roles and location: ecm, intracellular

Target: H2AC1
Identifier: Q96QV6
Protein name: Histone H2A type 1-A